# g-Secretase Mediated ErbB4 Signalling Pathway (SMP0089975, PW090995)

Organism: Homo sapiens
Category: Protein Pathway / Kinase Signaling; Cellular Response

## Summary
The HER4/erbB4-encoded protein, is a transmembrane receptor that contains a cytoplasmic tyrosine kinase domain. This domain exhibits almost 80 percent homologness with the corresponding domain of EGFR (the epidermal growth factor receptor). It was discovered in the 1990s by Plowman et al, that heregulin was responsible for inducing tyrosine phosphorylation of HER4/erbB4. ErbB4 (HER4) receptor is classified as type I GFRs. Where the tyrosine kinase growth factor receptors (GFRs) have been sub-classified into 9 different families based on the structure of their extracellular ligand binding and intracellular kinase domains and the manner in which such protein induce the ligands. Experiments revealed that erbB4 has is readily findable in heart, spleen, breast, muscle, pituitary, kidney, parathyroid, brain, and testis.

## Proteins
EGFR protein (EGFR, Q504U8); Presenilin-1 (PSEN1, P49768); Receptor tyrosine-protein kinase erbB-4 (ERBB4, Q15303); Pro-neuregulin-2, membrane-bound isoform (NRG2, O14511); Disintegrin and metalloproteinase domain-containing protein 17 (ADAM17, P78536); Receptor tyrosine-protein kinase erbB-3 (ERBB3, P21860); Protein kinase C alpha type (PRKCA, P17252)

## Regulation
Presenilin-1 (PSEN1) activates (+) Receptor tyrosine-protein kinase erbB-2 (EGFR, ERBB3, ERBB4)
Disintegrin and metalloproteinase domain-containing protein 17 (ADAM17) activates (+) Receptor tyrosine-protein kinase erbB-2 (EGFR, ERBB3, ERBB4)
Receptor tyrosine-protein kinase erbB-2 (EGFR, ERBB4, ERBB3) activates (+) Pro-neuregulin-2, membrane-bound isoform (NRG2)
Receptor tyrosine-protein kinase erbB-2 (EGFR, ERBB4, ERBB3) activates (+) Protein kinase C
Receptor tyrosine-protein kinase erbB-2 activates (+) Receptor tyrosine-protein kinase erbB-2

## References
PMID 10353604, PMID 17486069, PMID 2687875, PMID 17701904, PMID 2164210, PMID 8383326, PMID 9334263, PMID 15489334, PMID 10369162, PMID 9348101, PMID 9199335, PMID 24227843, PMID 29897336, PMID 9034191